Phosphorylated glycogen synthase catalyzes the addition of glucose residues to the non-reducing end of a (1,4)-alpha-D-glucose multimer when activated by glucose-6-phosphate
Signed pathway graph from Reactome. Organism: Homo sapiens.
Genes (2): GYG1, GYG2

- UDPglucose activates or gives rise to (+) GYG1; GYG2; UDP
- GYG2 activates or gives rise to (+) GYG2; UDP
- alpha-D-Glucose 6-phosphate activates or gives rise to (+) GYG1; UDP
- glycogen synthase 1 tetramer, D form activates or gives rise to (+) GYG1
- GYG1 activates or gives rise to (+) UDP
- glycogen synthase 2 tetramer, D form activates or gives rise to (+) UDP